Pathway figure: Antigen presentation pathways in DCs
Paper: DNA vaccines for cervical cancer: from bench to bedside. Chien-Fu Hung, et al. Exp Mol Med. ;39(6):679-689. PMC3181139, F1

Caption: Antigen presentation pathways in DCs. In the MHC class I presentation pathway, cytosolic antigens are targeted for proteasomal degradation. The resulting antigenic peptides associate with MHC class I molecules in the ER and are transported to the cell surface. In the MHC class II pathway, exogenous antigens are endocytosed and the vesicle containing antigen is fused with lysosomes, facilitating antigen degradation. The resulting vesicle is then fused with a vesicle containing MHC class II molecules, and the MHC class II molecule/antigenic peptide complexes are transported to the surface of the cell. In the context of DNA vaccines, linkage of antigen to HSP70 or CRT targets antigen for entry into the ER, enhancing MHC class I presentation of the antigen. Linkage of antigen to LAMP-1 of Ii targets the antigen to the MHC class II processing pathway. The peptide-MHC complex is then routed to the endosomal/lysosomal compartments for improved class II antigen presentation. DC, dendritic cell; MHC, major histocompatibility complex; ER, endoplasmic reticulum; HSP70, heat shock protein 70; CRT, calreticulin; LAMP-1, lysosomal-associated membrane protein type 1; Ii, MHC class II-associated invariant chain.
